6-phosphofructokinase
Rhea reaction RHEA:16109 (part 1 of 2)

Enzyme classification: EC 2.7.1.11, 6-phosphofructokinase
Equation: beta-D-fructose 6-phosphate + ATP = beta-D-fructose 1,6-bisphosphate + ADP + H(+)
Left side:
- beta-D-fructose 6-phosphate [β-D-fructofuranose 6-phosphate(2−)]: CHEBI:57634; formula C6H11O9P, charge -2; SMILES O=P([O-])([O-])OC[C@H]1O[C@](O)(CO)[C@@H](O)[C@@H]1O
- ATP [ATP(4−)]: CHEBI:30616; formula C10H12N5O13P3, charge -4; SMILES Nc1ncnc2c1ncn2[C@@H]1O[C@H](COP(=O)([O-])OP(=O)([O-])OP(=O)([O-])[O-])[C@@H](O)[C@H]1O
Right side:
- beta-D-fructose 1,6-bisphosphate [β-D-fructofuranose 1,6-bisphosphate(4−)]: CHEBI:32966; formula C6H10O12P2, charge -4; SMILES O=P([O-])([O-])OC[C@H]1O[C@](O)(COP(=O)([O-])[O-])[C@@H](O)[C@@H]1O
- ADP [ADP(3−)]: CHEBI:456216; formula C10H12N5O10P2, charge -3; SMILES Nc1ncnc2c1ncn2[C@@H]1O[C@H](COP(=O)([O-])OP(=O)([O-])[O-])[C@@H](O)[C@H]1O
- H(+) [hydron]: CHEBI:15378; formula H, charge 1; SMILES [H+]
Reaction SMILES (left to right): O=P([O-])([O-])OC[C@H]1O[C@](O)(CO)[C@@H](O)[C@@H]1O.NC1=NC=NC2=C1N=CN2[C@@H]1O[C@H](COP(=O)([O-])OP(=O)([O-])OP(=O)([O-])[O-])[C@@H](O)[C@H]1O>>O=P([O-])([O-])OC[C@H]1O[C@](O)(COP(=O)([O-])[O-])[C@@H](O)[C@@H]1O.NC1=NC=NC2=C1N=CN2[C@@H]1O[C@H](COP(=O)([O-])OP(=O)([O-])[O-])[C@@H](O)[C@H]1O.[H+]
Status: approved, chemically balanced.
Gene Ontology function: GO:0003872 6-phosphofructokinase activity
Cross-references: EcoCyc 6PFRUCTPHOS-RXN; MetaCyc 6PFRUCTPHOS-RXN; Reactome R-HSA-70467.8; KEGG R00756

Enzymes curated in Swiss-Prot (336 proteins, 302 organisms):
- Amycolatopsis methanolica: pfkA, ATP-dependent 6-phosphofructokinase (Q8VU09; experimental; PMID:11717283)
- Arabidopsis thaliana (Mouse-ear cress): PFK5, ATP-dependent 6-phosphofructokinase 5, chloroplastic (Q8VYN6; experimental; PMID:17485088); PFK3, ATP-dependent 6-phosphofructokinase 3 (Q94AA4; experimental; PMID:17485088); PFK7, ATP-dependent 6-phosphofructokinase 7 (Q9C5J7; experimental; PMID:17485088); PFK2, ATP-dependent 6-phosphofructokinase 2 (Q9FIK0; experimental; PMID:17485088); PFK4, ATP-dependent 6-phosphofructokinase 4, chloroplastic (Q9FKG3; experimental; PMID:17485088); PFK6, ATP-dependent 6-phosphofructokinase 6 (Q9M076; experimental; PMID:17485088); PFK1, ATP-dependent 6-phosphofructokinase 1 (Q9M0F9; experimental; PMID:17485088)
- Dictyostelium discoideum (Social amoeba): pfkA, ATP-dependent 6-phosphofructokinase (P90521; experimental; PMID:7813455)
- Escherichia coli (strain K12): pfkB, ATP-dependent 6-phosphofructokinase isozyme 2 (P06999; experimental; PMID:16866375, PMID:23823238); pfkA, ATP-dependent 6-phosphofructokinase isozyme 1 (P0A796; experimental; PMID:2953977, PMID:3158524)
- Geobacillus stearothermophilus (Bacillus stearothermophilus): pfkA, ATP-dependent 6-phosphofructokinase (P00512; experimental; PMID:8136379)
- Homo sapiens (Human): PFKM, ATP-dependent 6-phosphofructokinase, muscle type (P08237; physiological direction left-to-right; by sequence model); PFKL, ATP-dependent 6-phosphofructokinase, liver type (P17858; physiological direction left-to-right; experimental; PMID:22923583); PFKP, ATP-dependent 6-phosphofructokinase, platelet type (Q01813; physiological direction left-to-right; by sequence model)
- Komagataella pastoris (Yeast) (Pichia pastoris): PFK1, ATP-dependent 6-phosphofructokinase subunit alpha (Q8NJU8; experimental; PMID:12125050); PFK2, ATP-dependent 6-phosphofructokinase subunit beta (Q8TGA0; experimental; PMID:12125050)
- Lactococcus lactis subsp. lactis (Streptococcus lactis): pfkA, ATP-dependent 6-phosphofructokinase (P0DOB6; experimental; PMID:6218377); pfkA, ATP-dependent 6-phosphofructokinase (P0DOB7; by sequence model)
- Leishmania donovani: pfk, ATP-dependent 6-phosphofructokinase (Q9BIC6; experimental; PMID:12180974)
- Mus musculus (Mouse): Pfkl, ATP-dependent 6-phosphofructokinase, liver type (P12382; physiological direction left-to-right; by sequence model); Pfkm, ATP-dependent 6-phosphofructokinase, muscle type (P47857; physiological direction left-to-right; experimental; PMID:19889946); Pfkp, ATP-dependent 6-phosphofructokinase, platelet type (Q9WUA3; physiological direction left-to-right; by sequence model)
- Mycobacterium tuberculosis (strain ATCC 25618 / H37Rv): pfkB, ATP-dependent 6-phosphofructokinase isozyme 2 (P9WID3; physiological direction left-to-right and right-to-left; experimental; PMID:33540748); pfkA, ATP-dependent 6-phosphofructokinase (P9WID7; physiological direction left-to-right; experimental; PMID:33540748)
- Saccharomyces cerevisiae (strain ATCC 204508 / S288c) (Baker's yeast): PFK1, ATP-dependent 6-phosphofructokinase subunit alpha (P16861; experimental; PMID:6219673); PFK2, ATP-dependent 6-phosphofructokinase subunit beta (P16862; experimental; PMID:6219673)
- Schistosoma mansoni (Blood fluke): PFK, ATP-dependent 6-phosphofructokinase (Q27778; experimental; PMID:7984171, PMID:8898332)
- Schizosaccharomyces pombe (strain 972 / ATCC 24843) (Fission yeast): pfk1, ATP-dependent 6-phosphofructokinase (O42938; experimental; PMID:11015725)
- Staphylococcus aureus (strain NCTC 8325 / PS 47): pfkA, ATP-dependent 6-phosphofructokinase (Q2FXM8; experimental; PMID:29940104)
- Streptomyces coelicolor (strain ATCC BAA-471 / A3(2) / M145): pfkA3, ATP-dependent 6-phosphofructokinase 3 (Q9FC99; by sequence model); pfkA2, ATP-dependent 6-phosphofructokinase 2 (Q9L1L8; experimental; PMID:9055413)
- Thermoanaerobacterium thermosaccharolyticum (strain ATCC 7956 / DSM 571 / NCIMB 9385 / NCA 3814 / NCTC 13789 / WDCM 00135 / 2032) (Clostridium thermosaccharolyticum): pfkB, ATP-dependent 6-phosphofructokinase (D9TT10; experimental; PMID:24599311)
- Thermotoga maritima (strain ATCC 43589 / DSM 3109 / JCM 10099 / NBRC 100826 / MSB8): pfkA, ATP-dependent 6-phosphofructokinase (Q9WY52; experimental; PMID:11133978, PMID:11976749)
- Thermus thermophilus (strain ATCC 27634 / DSM 579 / HB8): pfkA, ATP-dependent 6-phosphofructokinase 1 (P21777; experimental; PMID:2146397, PMID:4335287); pfkA2, ATP-dependent 6-phosphofructokinase 2 (P21778; experimental; PMID:1830879)
- Trypanosoma brucei brucei: pfk, ATP-dependent 6-phosphofructokinase (O15648; experimental; PMID:9461292)
- Trypanosoma cruzi (strain CL Brener): pfk, ATP-dependent 6-phosphofructokinase (Q4E657; experimental; PMID:19820836, PMID:2946951)
- Actinobacillus pleuropneumoniae serotype 3 (strain JL03): pfkA, ATP-dependent 6-phosphofructokinase (B0BQ64; by sequence model)
- Actinobacillus pleuropneumoniae serotype 5b (strain L20): pfkA, ATP-dependent 6-phosphofructokinase (A3N1C8; by sequence model)
- Actinobacillus pleuropneumoniae serotype 7 (strain AP76): pfkA, ATP-dependent 6-phosphofructokinase (B3GY11; by sequence model)
- Actinobacillus succinogenes (strain ATCC 55618 / DSM 22257 / CCUG 43843 / 130Z): pfkA, ATP-dependent 6-phosphofructokinase (A6VM63; by sequence model)
- Aliivibrio fischeri (strain ATCC 700601 / ES114) (Vibrio fischeri): pfkA, ATP-dependent 6-phosphofructokinase (Q5E2B1; by sequence model)
- Aliivibrio fischeri (strain MJ11) (Vibrio fischeri): pfkA, ATP-dependent 6-phosphofructokinase (B5FBT1; by sequence model)
- Aliivibrio salmonicida (strain LFI1238) (Vibrio salmonicida (strain LFI1238)): pfkA, ATP-dependent 6-phosphofructokinase (B6EMS4; by sequence model)
- Alkaliphilus metalliredigens (strain QYMF): pfkA, ATP-dependent 6-phosphofructokinase (A6TVD3; by sequence model)
- Alkaliphilus oremlandii (strain OhILAs) (Clostridium oremlandii (strain OhILAs)): pfkA, ATP-dependent 6-phosphofructokinase (A8MLY0; by sequence model)
- Anoxybacillus flavithermus (strain DSM 21510 / WK1): pfkA, ATP-dependent 6-phosphofructokinase (B7GGT1; by sequence model)
- Aquifex aeolicus (strain VF5): pfkA, ATP-dependent 6-phosphofructokinase (O67605; by sequence model)
- Aspergillus fumigatus (strain ATCC MYA-4609 / CBS 101355 / FGSC A1100 / Af293) (Neosartorya fumigata): pfkA, ATP-dependent 6-phosphofructokinase (Q4W9B8; by sequence model)
- Aspergillus niger: pfkA, ATP-dependent 6-phosphofructokinase (P78985; by sequence model)
- Aspergillus oryzae (strain ATCC 42149 / RIB 40) (Yellow koji mold): pfkB, ATP-dependent 6-phosphofructokinase 2 (Q9HGZ0; by sequence model); pfkA, ATP-dependent 6-phosphofructokinase 1 (Q9HGZ1; by sequence model)
- Bacillus anthracis: pfkA, ATP-dependent 6-phosphofructokinase (Q81KZ0; by sequence model)
- Bacillus anthracis (strain A0248): pfkA, ATP-dependent 6-phosphofructokinase (C3PAI8; by sequence model)
- Bacillus anthracis (strain CDC 684 / NRRL 3495): pfkA, ATP-dependent 6-phosphofructokinase (C3L8X8; by sequence model)
- Bacillus cereus: pfkA, ATP-dependent 6-phosphofructokinase (Q4MVY3; by sequence model)
- Bacillus cereus (strain 03BB102): pfkA, ATP-dependent 6-phosphofructokinase (C1EUU3; by sequence model)
- Bacillus cereus (strain AH187): pfkA, ATP-dependent 6-phosphofructokinase (B7HRN9; by sequence model)
- Bacillus cereus (strain AH820): pfkA, ATP-dependent 6-phosphofructokinase (B7JRX2; by sequence model)
- Bacillus cereus (strain ATCC 10987 / NRS 248): pfkA, ATP-dependent 6-phosphofructokinase (Q72ZD8; by sequence model)
- Bacillus cereus (strain ATCC 14579 / DSM 31 / CCUG 7414 / JCM 2152 / NBRC 15305 / NCIMB 9373 / NCTC 2599 / NRRL B-3711): pfkA, ATP-dependent 6-phosphofructokinase (Q817F3; by sequence model)
- Bacillus cereus (strain B4264): pfkA, ATP-dependent 6-phosphofructokinase (B7HFB3; by sequence model)
- Bacillus cereus (strain G9842): pfkA, ATP-dependent 6-phosphofructokinase (B7IJZ8; by sequence model)
- Bacillus cereus (strain Q1): pfkA, ATP-dependent 6-phosphofructokinase (B9J099; by sequence model)
- Bacillus cereus (strain ZK / E33L): pfkA, ATP-dependent 6-phosphofructokinase (Q633J8; by sequence model)
- Bacillus cytotoxicus (strain DSM 22905 / CIP 110041 / 391-98 / NVH 391-98): pfkA, ATP-dependent 6-phosphofructokinase (A7GTP4; by sequence model)
- Bacillus licheniformis (strain ATCC 14580 / DSM 13 / JCM 2505 / CCUG 7422 / NBRC 12200 / NCIMB 9375 / NCTC 10341 / NRRL NRS-1264 / Gibson 46): pfkA, ATP-dependent 6-phosphofructokinase (Q65G82; by sequence model)
- Bacillus mycoides (strain KBAB4) (Bacillus weihenstephanensis): pfkA, ATP-dependent 6-phosphofructokinase (A9VJR1; by sequence model)
- Bacillus pumilus (strain SAFR-032): pfkA, ATP-dependent 6-phosphofructokinase (A8FG55; by sequence model)
- Bacillus subtilis (strain 168): pfkA, ATP-dependent 6-phosphofructokinase (O34529; by sequence model)
- Bacillus thuringiensis (strain Al Hakam): pfkA, ATP-dependent 6-phosphofructokinase (A0RJJ6; by sequence model)
- Bacillus thuringiensis subsp. konkukian (strain 97-27): pfkA, ATP-dependent 6-phosphofructokinase (Q6HCT3; by sequence model)
- Bacillus velezensis (strain DSM 23117 / BGSC 10A6 / LMG 26770 / FZB42) (Bacillus amyloliquefaciens subsp. plantarum): pfkA, ATP-dependent 6-phosphofructokinase (A7Z7K6; by sequence model)
- Bacteroides thetaiotaomicron (strain ATCC 29148 / DSM 2079 / JCM 5827 / CCUG 10774 / NCTC 10582 / VPI-5482 / E50): pfkA3, ATP-dependent 6-phosphofructokinase 3 (Q8A2E9; by sequence model); pfkA2, ATP-dependent 6-phosphofructokinase 2 (Q8A624; by sequence model); pfkA1, ATP-dependent 6-phosphofructokinase 1 (Q8A8R5; by sequence model)
- Baumannia cicadellinicola subsp. Homalodisca coagulata: pfkA, ATP-dependent 6-phosphofructokinase (Q1LTT2; by sequence model)
- Blochmanniella floridana: pfkA, ATP-dependent 6-phosphofructokinase (Q7VRK9; by sequence model)
- Borreliella burgdorferi (strain ATCC 35210 / DSM 4680 / CIP 102532 / B31) (Borrelia burgdorferi): pfkA, ATP-dependent 6-phosphofructokinase (O51669; by sequence model)
- Bos taurus (Bovine): PFKL, ATP-dependent 6-phosphofructokinase, liver type (A1A4J1; physiological direction left-to-right; by sequence model); PFKM, ATP-dependent 6-phosphofructokinase, muscle type (Q0IIG5; physiological direction left-to-right; by sequence model)
- Brevibacillus brevis (strain 47 / JCM 6285 / NBRC 100599): pfkA, ATP-dependent 6-phosphofructokinase (C0Z7W7; by sequence model)
- Buchnera aphidicola subsp. Acyrthosiphon pisum (strain 5A): pfkA, ATP-dependent 6-phosphofructokinase (B8D996; by sequence model)
- Buchnera aphidicola subsp. Acyrthosiphon pisum (strain APS) (Acyrthosiphon pisum symbiotic bacterium): pfkA, ATP-dependent 6-phosphofructokinase (P57391; by sequence model)
- Buchnera aphidicola subsp. Acyrthosiphon pisum (strain Tuc7): pfkA, ATP-dependent 6-phosphofructokinase (B8D7J8; by sequence model)
- Buchnera aphidicola subsp. Baizongia pistaciae (strain Bp): pfkA, ATP-dependent 6-phosphofructokinase (P59563; by sequence model)
- Buchnera aphidicola subsp. Cinara cedri (strain Cc): pfkA, ATP-dependent 6-phosphofructokinase (Q057P0; by sequence model)
- Buchnera aphidicola subsp. Schizaphis graminum (strain Sg): pfkA, ATP-dependent 6-phosphofructokinase (Q8K9N0; by sequence model)
- Caenorhabditis elegans: pfk-1.2, ATP-dependent 6-phosphofructokinase 2 (Q27483; by similarity); pfk-1.1, ATP-dependent 6-phosphofructokinase 1 (Q9TZL8; by sequence model)
- Calanus finmarchicus (Calanus tonsus): PFK, ATP-dependent 6-phosphofructokinase (Q27543; by similarity)
- Caldanaerobacter subterraneus subsp. tengcongensis (strain DSM 15242 / JCM 11007 / NBRC 100824 / MB4) (Thermoanaerobacter tengcongensis): pfkA, ATP-dependent 6-phosphofructokinase (Q8R914; by sequence model)
- Candida albicans (Yeast): PFK2, ATP-dependent 6-phosphofructokinase subunit beta (O94200; by sequence model); PFK1, ATP-dependent 6-phosphofructokinase subunit alpha (O94201; by sequence model)
- Canis lupus familiaris (Dog) (Canis familiaris): PFKM, ATP-dependent 6-phosphofructokinase, muscle type (P52784; physiological direction left-to-right; by sequence model)
- Chloroflexus aggregans (strain MD-66 / DSM 9485): pfkA, ATP-dependent 6-phosphofructokinase (B8GAA4; by sequence model)
- Chloroflexus aurantiacus (strain ATCC 29364 / DSM 637 / Y-400-fl): pfkA, ATP-dependent 6-phosphofructokinase (B9LHK4; by sequence model)
- Chloroflexus aurantiacus (strain ATCC 29366 / DSM 635 / J-10-fl): pfkA, ATP-dependent 6-phosphofructokinase (A9WCU2; by sequence model)
- Citrobacter koseri (strain ATCC BAA-895 / CDC 4225-83 / SGSC4696): pfkA, ATP-dependent 6-phosphofructokinase (A8AL13; by sequence model)
- Clostridioides difficile (strain 630) (Peptoclostridium difficile): pfkA, ATP-dependent 6-phosphofructokinase (Q180P4; by sequence model)
- Clostridium acetobutylicum (strain ATCC 824 / DSM 792 / JCM 1419 / IAM 19013 / LMG 5710 / NBRC 13948 / NRRL B-527 / VKM B-1787 / 2291 / W): pfkA, ATP-dependent 6-phosphofructokinase (O08308; by sequence model)
- Clostridium botulinum (strain 657 / Type Ba4): pfkA, ATP-dependent 6-phosphofructokinase (C3KV06; by sequence model)
- Clostridium botulinum (strain ATCC 19397 / Type A): pfkA, ATP-dependent 6-phosphofructokinase (A7FYW7; by sequence model)
- Clostridium botulinum (strain Alaska E43 / Type E3): pfkA, ATP-dependent 6-phosphofructokinase (B2UZX8; by sequence model)
- Clostridium botulinum (strain Eklund 17B / Type B): pfkA, ATP-dependent 6-phosphofructokinase (B2TQR6; by sequence model)
- Clostridium botulinum (strain Hall / ATCC 3502 / NCTC 13319 / Type A): pfkA, ATP-dependent 6-phosphofructokinase (A5I798; by sequence model)
- Clostridium botulinum (strain Kyoto / Type A2): pfkA, ATP-dependent 6-phosphofructokinase (C1FM55; by sequence model)
- Clostridium botulinum (strain Langeland / NCTC 10281 / Type F): pfkA, ATP-dependent 6-phosphofructokinase (A7GIW9; by sequence model)
- Clostridium botulinum (strain Loch Maree / Type A3): pfkA, ATP-dependent 6-phosphofructokinase (B1L266; by sequence model)
- Clostridium botulinum (strain Okra / Type B1): pfkA, ATP-dependent 6-phosphofructokinase (B1IFV9; by sequence model)
- Clostridium novyi (strain NT): pfkA, ATP-dependent 6-phosphofructokinase (A0PYC8; by sequence model)
- Clostridium perfringens (strain 13 / Type A): pfkA2, ATP-dependent 6-phosphofructokinase 2 (Q8XL57; by sequence model); pfkA1, ATP-dependent 6-phosphofructokinase 1 (Q8XNH2; by sequence model)
- Clostridium tetani (strain Massachusetts / E88): pfkA, ATP-dependent 6-phosphofructokinase (Q890Z2; by sequence model)
- Corynebacterium efficiens (strain DSM 44549 / YS-314 / AJ 12310 / JCM 11189 / NBRC 100395): pfkA, ATP-dependent 6-phosphofructokinase (Q8RQN5; by sequence model)
- Corynebacterium glutamicum (strain ATCC 13032 / DSM 20300 / JCM 1318 / BCRC 11384 / CCUG 27702 / LMG 3730 / NBRC 12168 / NCIMB 10025 / NRRL B-2784 / 534): pfkA, ATP-dependent 6-phosphofructokinase (Q8NR14; by sequence model)
- Coxiella burnetii (strain RSA 493 / Nine Mile phase I): pfkA, ATP-dependent 6-phosphofructokinase (Q83EH9; by sequence model)
- Cronobacter sakazakii (strain ATCC BAA-894) (Enterobacter sakazakii): pfkA, ATP-dependent 6-phosphofructokinase (A7MQ83; by sequence model)
- Cytophaga hutchinsonii (strain ATCC 33406 / DSM 1761 / CIP 103989 / NBRC 15051 / NCIMB 9469 / D465): pfkA, ATP-dependent 6-phosphofructokinase (Q11RE2; by sequence model)
- Deinococcus radiodurans (strain ATCC 13939 / DSM 20539 / JCM 16871 / CCUG 27074 / LMG 4051 / NBRC 15346 / NCIMB 9279 / VKM B-1422 / R1): pfkA, ATP-dependent 6-phosphofructokinase (Q9RWN1; by sequence model)
- Drosophila melanogaster (Fruit fly): Pfk, ATP-dependent 6-phosphofructokinase (P52034; by sequence model)
- Edwardsiella ictaluri (strain 93-146): pfkA, ATP-dependent 6-phosphofructokinase (C5BC26; by sequence model)
- Entamoeba histolytica (strain ATCC 30459 / HM-1:IMSS / ABRM): PPi-PFK, ATP-dependent 6-phosphofructokinase (Q27651; by sequence model)
- Enterobacter cloacae: pfkA, ATP-dependent 6-phosphofructokinase (Q9Z6C3; by sequence model)
- Enterobacter sp. (strain 638): pfkA, ATP-dependent 6-phosphofructokinase (A4WG81; by sequence model)
- Enterococcus faecalis (strain ATCC 700802 / V583): pfkA, ATP-dependent 6-phosphofructokinase (Q836R3; by sequence model)
- Equus caballus (Horse): PFKM, ATP-dependent 6-phosphofructokinase, muscle type (Q867C9; physiological direction left-to-right; by sequence model)
- Erwinia tasmaniensis (strain DSM 17950 / CFBP 7177 / CIP 109463 / NCPPB 4357 / Et1/99): pfkA, ATP-dependent 6-phosphofructokinase (B2VF62; by sequence model)
- Escherichia coli (strain 55989 / EAEC): pfkA, ATP-dependent 6-phosphofructokinase isozyme 1 (B7LA13; by sequence model)
- Escherichia coli (strain ATCC 8739 / DSM 1576 / NBRC 3972 / NCIMB 8545 / WDCM 00012 / Crooks): pfkA, ATP-dependent 6-phosphofructokinase isozyme 1 (B1IVG3; by sequence model)
- Escherichia coli (strain K12 / DH10B): pfkA, ATP-dependent 6-phosphofructokinase isozyme 1 (B1XB82; by sequence model)
- Escherichia coli (strain K12 / MC4100 / BW2952): pfkA, ATP-dependent 6-phosphofructokinase isozyme 1 (C5A083; by sequence model)
- Escherichia coli (strain SE11): pfkA, ATP-dependent 6-phosphofructokinase isozyme 1 (B6I4Q8; by sequence model)
- Escherichia coli (strain SMS-3-5 / SECEC): pfkA, ATP-dependent 6-phosphofructokinase isozyme 1 (B1LNL9; by sequence model)
- Escherichia coli O127:H6 (strain E2348/69 / EPEC): pfkA, ATP-dependent 6-phosphofructokinase isozyme 1 (B7UNN6; by sequence model)
- Escherichia coli O139:H28 (strain E24377A / ETEC): pfkA, ATP-dependent 6-phosphofructokinase isozyme 1 (A7ZUC9; by sequence model)
- Escherichia coli O157:H7: pfkA, ATP-dependent 6-phosphofructokinase isozyme 1 (P0A797; by sequence model)
- Escherichia coli O157:H7 (strain EC4115 / EHEC): pfkA, ATP-dependent 6-phosphofructokinase isozyme 1 (B5YZ53; by sequence model)
- Escherichia coli O17:K52:H18 (strain UMN026 / ExPEC): pfkA, ATP-dependent 6-phosphofructokinase isozyme 1 (B7NFL3; by sequence model)
- Escherichia coli O45:K1 (strain S88 / ExPEC): pfkA, ATP-dependent 6-phosphofructokinase isozyme 1 (B7MI48; by sequence model)
- Escherichia coli O6:H1 (strain CFT073 / ATCC 700928 / UPEC): pfkA, ATP-dependent 6-phosphofructokinase isozyme 1 (Q8FBD0; by sequence model)
- Escherichia coli O6:K15:H31 (strain 536 / UPEC): pfkA, ATP-dependent 6-phosphofructokinase isozyme 1 (Q0TAE8; by sequence model)
- Escherichia coli O7:K1 (strain IAI39 / ExPEC): pfkA, ATP-dependent 6-phosphofructokinase isozyme 1 (B7NU91; by sequence model)
- Escherichia coli O8 (strain IAI1): pfkA, ATP-dependent 6-phosphofructokinase isozyme 1 (B7M6W7; by sequence model)
- Escherichia coli O81 (strain ED1a): pfkA, ATP-dependent 6-phosphofructokinase isozyme 1 (B7N2Q7; by sequence model)
- Escherichia coli O9:H4 (strain HS): pfkA, ATP-dependent 6-phosphofructokinase isozyme 1 (A8A720; by sequence model)
- Escherichia fergusonii (strain ATCC 35469 / DSM 13698 / CCUG 18766 / IAM 14443 / JCM 21226 / LMG 7866 / NBRC 102419 / NCTC 12128 / CDC 0568-73): pfkA, ATP-dependent 6-phosphofructokinase (B7LVC9; by sequence model)
- Finegoldia magna (strain ATCC 29328 / DSM 20472 / WAL 2508) (Peptostreptococcus magnus): pfkA, ATP-dependent 6-phosphofructokinase (B0S230; by sequence model)
- Fusobacterium nucleatum subsp. nucleatum (strain ATCC 25586 / DSM 15643 / BCRC 10681 / CIP 101130 / JCM 8532 / KCTC 2640 / LMG 13131 / VPI 4355): pfkA, ATP-dependent 6-phosphofructokinase (Q8RG98; by sequence model)
- Geobacillus kaustophilus (strain HTA426): pfkA, ATP-dependent 6-phosphofructokinase (Q5KWB1; by sequence model)
- Geobacillus sp. (strain WCH70): pfkA, ATP-dependent 6-phosphofructokinase (C5D663; by sequence model)
- Glaesserella parasuis serovar 5 (strain SH0165) (Haemophilus parasuis): pfkA, ATP-dependent 6-phosphofructokinase (B8F8G9; by sequence model)
- Haemonchus contortus (Barber pole worm): PFK, ATP-dependent 6-phosphofructokinase (Q27665; by sequence model)
- Haemophilus ducreyi (strain 35000HP / ATCC 700724): pfkA, ATP-dependent 6-phosphofructokinase (Q8GNC1; by sequence model)
- Haemophilus influenzae (strain 86-028NP): pfkA, ATP-dependent 6-phosphofructokinase (Q4QLS8; by sequence model)
- Haemophilus influenzae (strain ATCC 51907 / DSM 11121 / KW20 / Rd): pfkA, ATP-dependent 6-phosphofructokinase (P43863; by sequence model)
- Haemophilus influenzae (strain PittEE): pfkA, ATP-dependent 6-phosphofructokinase (A5UD89; by sequence model)
- Halalkalibacterium halodurans (strain ATCC BAA-125 / DSM 18197 / FERM 7344 / JCM 9153 / C-125) (Bacillus halodurans): pfkA, ATP-dependent 6-phosphofructokinase (Q9K843; by sequence model)
- Halothermothrix orenii (strain H 168 / OCM 544 / DSM 9562): pfkA, ATP-dependent 6-phosphofructokinase (B8D1K5; by sequence model)
- Hamiltonella defensa subsp. Acyrthosiphon pisum (strain 5AT): pfkA, ATP-dependent 6-phosphofructokinase (C4K7E1; by sequence model)
- Histophilus somni (strain 129Pt) (Haemophilus somnus): pfkA, ATP-dependent 6-phosphofructokinase (Q0I267; by sequence model)
- Histophilus somni (strain 2336) (Haemophilus somnus): pfkA, ATP-dependent 6-phosphofructokinase (B0UW05; by sequence model)
- Klebsiella pneumoniae subsp. pneumoniae (strain ATCC 700721 / MGH 78578): pfkA, ATP-dependent 6-phosphofructokinase (A6TGB8; by sequence model)
- Klebsiella variicola (strain 342) (Klebsiella pneumoniae): pfkA, ATP-dependent 6-phosphofructokinase (B5XZ40; by sequence model)
- Kluyveromyces lactis (strain ATCC 8585 / CBS 2359 / DSM 70799 / NBRC 1267 / NRRL Y-1140 / WM37) (Yeast) (Candida sphaerica): PFK1, ATP-dependent 6-phosphofructokinase subunit alpha (Q03215; by sequence model); PFK2, ATP-dependent 6-phosphofructokinase subunit beta (Q03216; by sequence model)
- Komagataella phaffii (strain GS115 / ATCC 20864) (Yeast) (Pichia pastoris): PFK2, ATP-dependent 6-phosphofructokinase subunit beta (C4QXA5; by sequence model); PFK1, ATP-dependent 6-phosphofructokinase subunit alpha (Q92448; by sequence model)
